Possible Homo sapiens genes, matched automatically to the figure's text: PC, SIRT6, MMP13, C2

Caption: Anthocyanins exert their protective effects against osteoarthritis through a multi-target mechanism. Their anti-inflammatory effects include inhibiting the IRAK-1/NIK/IKK pathway, blocking IκBα degradation, activating Sirt6, downregulating NF-κB signaling, and inhibiting MAPK pathway phosphorylation; simultaneously, they induce autophagy and activate the Nrf2 pathway to reduce oxidative stress and cell apoptosis. These mechanisms collectively suppress the expression of inflammatory mediators (such as MMPs and ADAMTS5), promote the synthesis of matrix components such as collagen II, aggrecan, and GAGs, thereby inhibiting cartilage degradation, exerting a cartilage-protective effect, and delaying the progression of joint structural damage. C3G, cyanidin-3-glucoside; P3G, peonidin-3-O-glucoside; Pg-3-glc, pelargonidin-3-O-glucoside; CC, cyanidin chloride; PC, peonidin chloride; PCA, protocatechuic acid; Pg, pelargonidin; Mv, malvidin; Cy, cyanidin; Dp, delphinidin. Created with BioRender.com
Paper: Anthocyanins and musculoskeletal diseases: mechanisms and therapeutic potential. Xing Lv, et al. Front Nutr. 2025;12(NA). PMC12408315, F6
Pathway figure: Anthocyanins exert their protective effects against osteoarthritis through a multi-target mechanism
